YNCH0009C (SGD:S000006566)
Organism: Saccharomyces cerevisiae S288C
Type: Gene Ontology causal activity model

Annotated activities:
- YNCH0009C acts in translational elongation [PMID 9023104]
- YNCH0009C has ribosome binding [PMID 10024171]
- YNCH0009C has triplet codon-amino acid adaptor activity [PMID 9023104]
Other statements:
- YNCH0009C (located in cytosol) [PMID 9023104]